IFT70A (Homo sapiens): relations recorded in Comparative Toxicogenomics Database
Gene-to-gene relations here were derived automatically, often by joining two papers through a shared chemical. They need not mean that one gene acts on the other.

IFT70A has its expression controlled by NOG [PMID 27188386].
IFT70A is affected by Lactic Acid [PMID 30851411]; N(alpha)-methyl-L-tryptophan [PMID 31054353]; aflatoxin B1 [PMID 27153756]; aflatoxin M1 [PMID 30928695]; all-trans-retinoic acid [PMID 23724009, 33167477]; aristolochic acid A [PMID 33212167]; atrazine [PMID 22378314]; benzo[a]pyrene [PMID 27901495]; cisplatin [PMID 27594783]; cyclosporin A [PMID 20106945]; dioxygen [PMID 24236059]; dorsomorphin [PMID 27188386]; gold molecular entity [PMID 34973136]; iron dichloride [PMID 35984750]; methyl methanesulfonate [PMID 23649840]; methylmercury chloride [PMID 28001369]; nickel sulfate [PMID 22714537]; p-chloromercuribenzoic acid [PMID 26272509, 27188386]; paracetamol [PMID 29067470]; pentanal [PMID 26079696]; perfluorooctanoic acid [PMID 36326898]; progesterone [PMID 18070364]; trichostatin A [PMID 24935251]; urethane [PMID 28818685]; valproic acid [PMID 23179753, 24935251, 25192806, 25979313, 27188386, 28001369 and 1 more].
IFT70A is affected by vorinostat [PMID 27188386].